# Xylem, root

Organism: Zea mays
Source: GreenCells
Tissue: root

Published markers (9):
- Zm00001d002066: IRX15; https://pubmed.ncbi.nlm.nih.gov/33964211/
- Zm00001d002828: NACTF131 (ZmVND6); https://pubmed.ncbi.nlm.nih.gov/33964211/
- Zm00001d002934: NACTF103 (ZmVND7); https://pubmed.ncbi.nlm.nih.gov/33964211/
- Zm00001d011787: ZmXCP2; https://pubmed.ncbi.nlm.nih.gov/33964211/
- Zm00001d027854: ZmSUT1; https://academic.oup.com/plphys/article/172/3/1876/6115893
- Zm00001d035689: ZmXCP1; https://pubmed.ncbi.nlm.nih.gov/33964211/
- Zm00001d038878: MYB46; https://pubmed.ncbi.nlm.nih.gov/17890373/
- Zm00001d049541: COMT ; https://link.springer.com/article/10.1007%2FBF00021792
- Zm00001d050039: NACTF92 (ZmVND7a); https://pubmed.ncbi.nlm.nih.gov/33964211/
